One subsystem of iECDH1ME8569_1439, a genome-scale metabolic model of Escherichia coli DH1: 1 reaction.
The model file names no subsystems; reactions are grouped by the subsystem or pathway that their identifiers have in BiGG, VMH, KEGG or MetaCyc, so a group may be only a fragment of its pathway.

Boundary reactions, extracellular space, leaves the system: Arsenite.

Subsystem: arsenic detoxification (mammals)